Ortholog: phytochrome A
KEGG ortholog K12120
Symbol: PHYA

## Pathways
  Circadian rhythm - plant (map04712)

## Genes in model organisms
  Arabidopsis thaliana (thale cress): PHYA
  Oryza sativa japonica (Japanese rice): B1377B10.8
